Relations between molecules in a Homo sapiens pathway from NCI Pathway Interaction Database (part 2 of 3).
Pathway Commons derived these pairs by rule from the database's reactions. Any PMIDs belong to those reactions, and may not test the pair.

LAT changes the state of ABI1 [PMID 1652056, 7982920, 8052307, 9029085, 9307042, 9593664 and 38 more]; ABI2, WASF1 [PMID 1652056, 7982920, 8052307, 9029085, 9307042, 9593664 and 25 more]; ADAP1 [PMID 1652056, 7982920, 8052307, 9029085, 9307042, 9593664 and 24 more]; AKT1 [PMID 1652056, 7637810, 7982920, 8052307, 8524413, 8617294 and 63 more]; AKT2, AKT3 [PMID 1652056, 7982920, 8052307, 9029085, 9307042, 9512493 and 24 more]; APC, ARHGEF4 [PMID 1652056, 7982920, 8052307, 9029085, 9307042, 9593664 and 24 more]; ARAP3 [PMID 1652056, 7982920, 8052307, 9029085, 9307042, 9593664 and 24 more]; ARF6 [PMID 1652056, 7982920, 8052307, 9029085, 9307042, 9593664 and 27 more]; ARFGAP1 [PMID 1708307, 8125934, 8316840, 8903320, 9115251, 9388229 and 15 more]; BRK1, CYFIP2, NCKAP1 [PMID 1652056, 7982920, 8052307, 9029085, 9307042, 9593664 and 35 more]; BTK, ITK [PMID 1652056, 7518558, 7982920, 8052307, 8629002, 8630736 and 29 more]; CALM1, CALM2, CALM3 [PMID 1708307, 8125934, 8316840, 8903320, 9115251, 9398617 and 17 more]; CHN2 [PMID 1708307, 8125934, 8316840, 8903320, 9115251, 9398617 and 15 more]; CYTH1 [PMID 1652056, 7982920, 8052307, 9029085, 9072969, 9307042 and 25 more]; CYTH2 [PMID 1652056, 7982920, 8052307, 9029085, 9072969, 9307042 and 27 more]; CYTH3 [PMID 1652056, 7982920, 8052307, 9029085, 9072969, 9307042 and 28 more]; DOK1 [PMID 1652056, 7982920, 8052307, 9029085, 9307042, 9593664 and 25 more]; EPS8, SOS1 [PMID 1652056, 7982920, 8052307, 9029085, 9307042, 9593664 and 29 more]; GAB1 [PMID 1652056, 7982920, 8052307, 9029085, 9307042, 9593664 and 28 more]; GSN [PMID 1652056, 7982920, 8052307, 8744948, 9029085, 9307042 and 24 more]; HRAS [PMID 1371879, 1377053, 1379346, 1549362, 1569084, 1652056 and 202 more]; KRAS [PMID 1371879, 1377053, 1569084, 1708307, 1721591, 1898771 and 118 more]; MTOR [PMID 1652056, 7982920, 8052307, 9029085, 9307042, 9593664 and 27 more]; NFATC2 [PMID 1708307, 8125934, 8316840, 8903320, 9115251, 9398617 and 15 more]; NRAS [PMID 1371879, 1377053, 1379346, 1569084, 1708307, 1721591 and 126 more]; PDPK1 [PMID 1652056, 7982920, 8052307, 9029085, 9307042, 9593664 and 25 more]; PIK3CA [PMID 1652056, 7982920, 8052307, 9029085, 9307042, 9593664 and 23 more]; PRKCA [PMID 1708307, 7612269, 8034732, 8125934, 8316840, 8319594 and 29 more]; PRKCB [PMID 1708307, 7612269, 8034732, 8125934, 8316840, 8319594 and 23 more]; PRKCD [PMID 1708307, 7499357, 7612269, 7935392, 8034732, 8125934 and 37 more].
Each of LAT, LCP2 changes the state of PRKCE [PMID 1708307, 7612269, 7737351, 8034732, 8125934, 8316840 and 28 more]; PRKCG [PMID 1708307, 8125934, 8316840, 8319594, 8903320, 9115251 and 17 more]; PRKCH [PMID 1708307, 8125934, 8316840, 8319594, 8903320, 9115251 and 15 more]; PRKCQ [PMID 1708307, 3919143, 7612269, 8034732, 8125934, 8316840 and 30 more]; PRRT2 [PMID 1708307, 8125934, 8316840, 8903320, 9115251, 9398617 and 16 more]; RAC1 [PMID 1652056, 7627555, 7982920, 8052307, 8990121, 9029085 and 84 more]; RASGRP1 [PMID 1708307, 7612269, 8034732, 8125934, 8316840, 8903320 and 24 more]; RASGRP2 [PMID 1708307, 7612269, 8034732, 8125934, 8316840, 8903320 and 24 more]; RRAS [PMID 1708307, 8125934, 8316840, 8903320, 9115251, 9228027 and 23 more]; SGK1 [PMID 1652056, 7982920, 8052307, 9029085, 9307042, 9593664 and 25 more]; TRPC3 [PMID 1708307, 7612269, 8034732, 8125934, 8316840, 8903320 and 22 more]; VAV2 [PMID 1652056, 7982920, 8052307, 9029085, 9307042, 9438848 and 25 more]; WASF2 [PMID 1652056, 7982920, 8052307, 9029085, 9307042, 9593664 and 34 more].
LCK changes the state of ABI1 [PMID 1374684, 1381348, 1652056, 2466336, 2833705, 7543144 and 163 more]; ABI2, WASF1 [PMID 1374684, 1381348, 1652056, 2466336, 2833705, 7543144 and 151 more]; ADAP1 [PMID 1652056, 7982920, 8052307, 9029085, 9307042, 9593664 and 24 more]; AKT1 [PMID 1374684, 1381348, 1652056, 2466336, 2833705, 7543144 and 186 more]; AKT2 [PMID 1374684, 1381348, 1652056, 2466336, 2833705, 7543144 and 152 more]; AKT3 [PMID 1374684, 1381348, 1652056, 2466336, 2833705, 7543144 and 147 more]; APC, ARHGEF4 [PMID 1652056, 7982920, 8052307, 9029085, 9307042, 9593664 and 24 more]; ARAP3 [PMID 1652056, 7982920, 8052307, 9029085, 9307042, 9593664 and 24 more]; ARF6 [PMID 1652056, 7982920, 8052307, 9029085, 9307042, 9593664 and 27 more]; ARFGAP1 [PMID 1708307, 8125934, 8316840, 8903320, 9115251, 9388229 and 14 more]; BRK1, CYFIP2, NCKAP1, WASF2 [PMID 1374684, 1381348, 1652056, 2466336, 2833705, 7543144 and 159 more]; BTK [PMID 1374684, 1381348, 1652056, 1708307, 2466336, 2833705 and 166 more]; CALM1, CALM2, CALM3 [PMID 1708307, 1883394, 8125934, 8316840, 8903320, 9115251 and 31 more]; CHN2 [PMID 1708307, 8125934, 8316840, 8903320, 9115251, 9398617 and 17 more]; CYTH1 [PMID 1652056, 7982920, 8052307, 9029085, 9072969, 9307042 and 25 more]; CYTH2 [PMID 1652056, 7982920, 8052307, 9029085, 9072969, 9307042 and 27 more]; CYTH3 [PMID 1652056, 7982920, 8052307, 9029085, 9072969, 9307042 and 28 more]; DOK1 [PMID 1652056, 7982920, 8052307, 9029085, 9307042, 9593664 and 26 more]; EPS8 [PMID 1652056, 7982920, 8052307, 9029085, 9307042, 9593664 and 29 more]; GAB1 [PMID 1374684, 1381348, 1652056, 2466336, 2833705, 7543144 and 147 more]; GSN [PMID 1652056, 7982920, 8052307, 8744948, 9029085, 9307042 and 24 more]; HRAS [PMID 1379346, 1460037, 1532814, 1549362, 1652056, 1708307 and 110 more]; ITK [PMID 1374684, 1381348, 1652056, 2466336, 2833705, 7524075 and 162 more]; KRAS [PMID 1460037, 1532814, 1708307, 8125934, 8316840, 8903320 and 21 more]; MTOR [PMID 1652056, 7982920, 8052307, 9029085, 9307042, 9593664 and 27 more]; NFATC2 [PMID 1708307, 1883394, 8125934, 8316840, 8903320, 9115251 and 32 more]; NRAS [PMID 1379346, 1460037, 1532814, 1708307, 8125934, 8316840 and 29 more]; PDPK1 [PMID 1374684, 1381348, 1652056, 2466336, 2833705, 7543144 and 146 more]; PIK3CA [PMID 1652056, 7544353, 7629060, 7982920, 8034624, 8034711 and 38 more]; PRKCA [PMID 1708307, 1883394, 8125934, 8316840, 8319594, 8486706 and 37 more].
LCK changes the state of PRKCB [PMID 1708307, 1883394, 7737351, 8125934, 8316840, 8319594 and 34 more]; PRKCD [PMID 1708307, 1883394, 7935392, 8125934, 8316840, 8319594 and 38 more]; PRKCE [PMID 1708307, 7737351, 8125934, 8316840, 8319594, 8486706 and 20 more]; PRKCG [PMID 1708307, 1883394, 8125934, 8316840, 8319594, 8903320 and 31 more]; PRKCH [PMID 1708307, 8125934, 8316840, 8319594, 8903320, 9115251 and 14 more]; PRKCQ [PMID 1708307, 3919143, 8125934, 8316840, 8319594, 8903320 and 24 more]; PRRT2 [PMID 1708307, 1883394, 8125934, 8316840, 8903320, 9115251 and 30 more]; RAC1 [PMID 1374684, 1381348, 1652056, 2466336, 2833705, 7543144 and 207 more]; RASGRP1 [PMID 1708307, 8125934, 8316840, 8903320, 9115251, 9398617 and 15 more]; RASGRP2 [PMID 1708307, 1883394, 8125934, 8316840, 8903320, 9115251 and 30 more]; RRAS [PMID 1708307, 7997267, 8125934, 8316840, 8903320, 9032297 and 26 more]; SGK1 [PMID 1652056, 7982920, 8052307, 9029085, 9307042, 9593664 and 25 more]; SOS1 [PMID 1374684, 1381348, 1652056, 1708307, 2466336, 2833705 and 177 more]; TRPC3 [PMID 1708307, 8125934, 8316840, 8903320, 9115251, 9398617 and 14 more]; VAV2 [PMID 1374684, 1381348, 1652056, 1708307, 2466336, 2833705 and 163 more].
LCP2 changes the state of ABI1 [PMID 1652056, 7982920, 8052307, 9029085, 9307042, 9593664 and 38 more]; ABI2, WASF1 [PMID 1652056, 7982920, 8052307, 9029085, 9307042, 9593664 and 25 more]; ADAP1 [PMID 1652056, 7982920, 8052307, 9029085, 9307042, 9593664 and 24 more]; AKT1 [PMID 1652056, 7637810, 7982920, 8052307, 8524413, 8617294 and 63 more]; AKT2, AKT3 [PMID 1652056, 7982920, 8052307, 9029085, 9307042, 9512493 and 24 more]; APC, ARHGEF4 [PMID 1652056, 7982920, 8052307, 9029085, 9307042, 9593664 and 24 more]; ARAP3 [PMID 1652056, 7982920, 8052307, 9029085, 9307042, 9593664 and 24 more]; ARF6 [PMID 1652056, 7982920, 8052307, 9029085, 9307042, 9593664 and 27 more]; ARFGAP1 [PMID 1708307, 8125934, 8316840, 8903320, 9115251, 9388229 and 15 more]; BRK1, CYFIP2, NCKAP1 [PMID 1652056, 7982920, 8052307, 9029085, 9307042, 9593664 and 35 more]; BTK, ITK [PMID 1652056, 7518558, 7982920, 8052307, 8629002, 8630736 and 29 more]; CALM1, CALM2, CALM3 [PMID 1708307, 8125934, 8316840, 8903320, 9115251, 9398617 and 17 more]; CHN2 [PMID 1708307, 8125934, 8316840, 8903320, 9115251, 9398617 and 15 more]; CYTH1 [PMID 1652056, 7982920, 8052307, 9029085, 9072969, 9307042 and 25 more]; CYTH2 [PMID 1652056, 7982920, 8052307, 9029085, 9072969, 9307042 and 27 more]; CYTH3 [PMID 1652056, 7982920, 8052307, 9029085, 9072969, 9307042 and 28 more]; DOK1 [PMID 1652056, 7982920, 8052307, 9029085, 9307042, 9593664 and 25 more]; EPS8, SOS1 [PMID 1652056, 7982920, 8052307, 9029085, 9307042, 9593664 and 29 more]; GAB1 [PMID 1652056, 7982920, 8052307, 9029085, 9307042, 9593664 and 28 more]; GSN [PMID 1652056, 7982920, 8052307, 8744948, 9029085, 9307042 and 24 more]; HRAS [PMID 1379346, 1549362, 1652056, 1708307, 2116237, 2121370 and 106 more]; KRAS [PMID 1708307, 8125934, 8316840, 8903320, 9115251, 9398617 and 17 more]; MTOR [PMID 1652056, 7982920, 8052307, 9029085, 9307042, 9593664 and 27 more]; NFATC2 [PMID 1708307, 8125934, 8316840, 8903320, 9115251, 9398617 and 15 more]; NRAS [PMID 1379346, 1708307, 8125934, 8316840, 8903320, 9115251 and 25 more]; PDPK1 [PMID 1652056, 7982920, 8052307, 9029085, 9307042, 9593664 and 25 more]; PIK3CA [PMID 1652056, 7982920, 8052307, 9029085, 9307042, 9593664 and 23 more]; PRKCA [PMID 1708307, 7612269, 8034732, 8125934, 8316840, 8319594 and 29 more]; PRKCB [PMID 1708307, 7612269, 8034732, 8125934, 8316840, 8319594 and 23 more]; PRKCD [PMID 1708307, 7499357, 7612269, 7935392, 8034732, 8125934 and 37 more].
LYN changes the state of ARFGAP1 [PMID 1319997, 1708307, 2558572, 3144974, 8125934, 8316840 and 21 more]; CALM1, CALM2, CALM3 [PMID 1319997, 1708307, 2558572, 3144974, 8125934, 8316840 and 23 more]; CHN2 [PMID 1319997, 1708307, 2558572, 3144974, 8125934, 8316840 and 21 more]; HRAS [PMID 1319997, 1371879, 1377053, 1379346, 1569084, 1708307 and 150 more]; KRAS [PMID 1319997, 1371879, 1377053, 1569084, 1708307, 1721591 and 130 more]; NFATC2 [PMID 1319997, 1708307, 2558572, 3144974, 8125934, 8316840 and 21 more]; NRAS [PMID 1319997, 1371879, 1377053, 1379346, 1569084, 1708307 and 134 more]; PRKCA [PMID 1319997, 1334462, 1708307, 2196173, 2558572, 3144974 and 38 more]; PRKCB [PMID 1319997, 1334462, 1708307, 2196173, 2558572, 3144974 and 32 more]; PRKCD [PMID 1319997, 1334462, 1708307, 2196173, 2558572, 3144974 and 47 more]; PRKCE [PMID 1319997, 1334462, 1708307, 2196173, 2558572, 3144974 and 37 more]; PRKCG [PMID 1319997, 1708307, 2558572, 3144974, 8125934, 8316840 and 23 more]; PRKCH [PMID 1319997, 1708307, 2558572, 3144974, 8125934, 8316840 and 21 more]; PRKCQ [PMID 1319997, 1334462, 1708307, 2196173, 2558572, 3144974 and 39 more]; PRRT2 [PMID 1319997, 1708307, 2558572, 3144974, 8125934, 8316840 and 22 more]; RASGRP1 [PMID 1319997, 1334462, 1708307, 2196173, 2558572, 3144974 and 33 more]; RASGRP2 [PMID 1319997, 1334462, 1708307, 2196173, 2558572, 3144974 and 33 more]; RRAS [PMID 1319997, 1708307, 2558572, 3144974, 8125934, 8316840 and 29 more]; TRPC3 [PMID 1319997, 1334462, 1708307, 2196173, 2558572, 3144974 and 31 more].
MAP2K4 changes the state of MAPK10 [PMID 8878481, 9162092, 9362518, 10318845, 10748139, 11062067 and 69 more]; MAPK8 [PMID 7600581, 7600582, 7652575, 7839144, 7992057, 8137421 and 302 more]; MAPK9 [PMID 7600581, 7600582, 7992057, 8878481, 9162092, 9305638 and 123 more].
MAPK10 changes the state of JUN [PMID 7600582, 7992057, 9184210, 9305638, 9315636, 9407028 and 28 more].
MAPK8 changes the state of JUN [PMID 1496019, 1922387, 7600582, 7652575, 7737130, 7744008 and 198 more].
MAPK9 changes the state of JUN [PMID 1496019, 1922387, 7486667, 7600582, 7737130, 7744008 and 178 more].
NRAS changes the state of ABI1 [PMID 1652056, 7982920, 8052307, 9029085, 9307042, 9593664 and 38 more]; ABI2, WASF1 [PMID 1652056, 7982920, 8052307, 9029085, 9307042, 9593664 and 25 more]; ADAP1 [PMID 1652056, 7982920, 8052307, 9029085, 9307042, 9593664 and 24 more]; AKT1 [PMID 1652056, 7637810, 7982920, 8052307, 8524413, 8617294 and 63 more]; AKT2, AKT3 [PMID 1652056, 7982920, 8052307, 9029085, 9307042, 9512493 and 24 more]; APC, ARHGEF4 [PMID 1652056, 7982920, 8052307, 9029085, 9307042, 9593664 and 24 more]; ARAP3 [PMID 1652056, 7982920, 8052307, 9029085, 9307042, 9593664 and 24 more]; ARF6 [PMID 1652056, 7982920, 8052307, 9029085, 9307042, 9593664 and 27 more]; BRK1, CYFIP2, NCKAP1 [PMID 1652056, 7982920, 8052307, 9029085, 9307042, 9593664 and 35 more]; BTK, ITK [PMID 1652056, 7982920, 8052307, 9029085, 9307042, 9326591 and 24 more]; CYTH1 [PMID 1652056, 7982920, 8052307, 9029085, 9072969, 9307042 and 25 more]; CYTH2 [PMID 1652056, 7982920, 8052307, 9029085, 9072969, 9307042 and 27 more]; CYTH3 [PMID 1652056, 7982920, 8052307, 9029085, 9072969, 9307042 and 28 more]; DOK1 [PMID 1652056, 7982920, 8052307, 9029085, 9307042, 9593664 and 25 more]; EPS8, SOS1 [PMID 1652056, 7982920, 8052307, 9029085, 9307042, 9593664 and 29 more]; GAB1 [PMID 1652056, 7982920, 8052307, 9029085, 9307042, 9593664 and 28 more]; GSN [PMID 1652056, 7982920, 8052307, 8744948, 9029085, 9307042 and 24 more]; HRAS [PMID 1549362, 1652056, 2116237, 2121370, 2833817, 7637787 and 55 more]; MTOR [PMID 1652056, 7982920, 8052307, 9029085, 9307042, 9593664 and 27 more]; PDPK1 [PMID 1652056, 7982920, 8052307, 9029085, 9307042, 9593664 and 25 more]; PIK3CA [PMID 1652056, 7982920, 8052307, 9029085, 9307042, 9593664 and 23 more]; RAC1 [PMID 1652056, 7627555, 7982920, 8052307, 9029085, 9307042 and 67 more]; SGK1 [PMID 1652056, 7982920, 8052307, 9029085, 9307042, 9593664 and 25 more]; VAV2 [PMID 1652056, 7982920, 8052307, 9029085, 9307042, 9438848 and 25 more]; WASF2 [PMID 1652056, 7982920, 8052307, 9029085, 9307042, 9593664 and 34 more].
PDGFB changes the state of ABI1 [PMID 1374684, 1381348, 1652056, 2466336, 2833705, 7543144 and 163 more]; ABI2, WASF1 [PMID 1374684, 1381348, 1652056, 2466336, 2833705, 7543144 and 151 more]; ADAP1 [PMID 1652056, 7982920, 8052307, 9029085, 9307042, 9593664 and 24 more]; AKT1 [PMID 1374684, 1381348, 1652056, 2466336, 2833705, 7543144 and 185 more]; AKT2 [PMID 1374684, 1381348, 1652056, 2466336, 2833705, 7543144 and 149 more]; AKT3 [PMID 1374684, 1381348, 1652056, 2466336, 2833705, 7543144 and 144 more]; APC, ARHGEF4 [PMID 1652056, 7982920, 8052307, 9029085, 9307042, 9593664 and 24 more]; ARAP3 [PMID 1652056, 7982920, 8052307, 9029085, 9307042, 9593664 and 24 more]; ARF6 [PMID 1652056, 7982920, 8052307, 9029085, 9307042, 9593664 and 27 more]; ARFGAP1 [PMID 1708307, 8125934, 8316840, 8903320, 9115251, 9388229 and 14 more]; BRK1, CYFIP2, NCKAP1, WASF2 [PMID 1374684, 1381348, 1652056, 2466336, 2833705, 7543144 and 159 more]; BTK [PMID 1374684, 1381348, 1652056, 2466336, 2833705, 7543144 and 159 more]; CALM1 [PMID 1708307, 8125934, 8316840, 8903320, 9115251, 9398617 and 19 more]; CALM2, CALM3 [PMID 1708307, 8125934, 8316840, 8903320, 9115251, 9398617 and 16 more]; CHN2 [PMID 1708307, 8125934, 8316840, 8903320, 9115251, 9398617 and 14 more]; CYTH1 [PMID 1652056, 7982920, 8052307, 9029085, 9072969, 9307042 and 25 more]; CYTH2 [PMID 1652056, 7982920, 8052307, 9029085, 9072969, 9307042 and 27 more]; CYTH3 [PMID 1652056, 7982920, 8052307, 9029085, 9072969, 9307042 and 28 more]; DOK1 [PMID 1652056, 7982920, 8052307, 9029085, 9307042, 9593664 and 26 more]; EPS8 [PMID 1652056, 7982920, 8052307, 9029085, 9307042, 9593664 and 29 more]; GAB1 [PMID 1374684, 1381348, 1652056, 2466336, 2833705, 7543144 and 147 more]; GSN [PMID 1652056, 7982920, 8052307, 8744948, 9029085, 9307042 and 24 more]; HRAS [PMID 1371879, 1377053, 1379346, 1549362, 1569084, 1652056 and 212 more]; ITK [PMID 1374684, 1381348, 1652056, 2466336, 2833705, 7543144 and 147 more]; KRAS [PMID 1371879, 1377053, 1569084, 1708307, 1721591, 1898771 and 128 more]; MTOR [PMID 1652056, 7982920, 8052307, 9029085, 9307042, 9593664 and 27 more]; NFATC2 [PMID 1708307, 8125934, 8316840, 8903320, 9115251, 9398617 and 14 more]; NRAS [PMID 1371879, 1377053, 1379346, 1569084, 1708307, 1721591 and 136 more]; PDPK1 [PMID 1374684, 1381348, 1652056, 2466336, 2833705, 7543144 and 146 more]; PIK3CA [PMID 1652056, 7637810, 7982920, 8052307, 8086421, 8090789 and 32 more].
PDGFB changes the state of PRKCA [PMID 1708307, 8125934, 8316840, 8319594, 8486706, 8903320 and 22 more]; PRKCB, PRKCG [PMID 1708307, 8125934, 8316840, 8319594, 8903320, 9115251 and 16 more]; PRKCD [PMID 1708307, 7935392, 8125934, 8316840, 8319594, 8903320 and 20 more]; PRKCE [PMID 1708307, 7737351, 8125934, 8316840, 8319594, 8486706 and 20 more]; PRKCH [PMID 1708307, 8125934, 8316840, 8319594, 8903320, 9115251 and 14 more]; PRKCQ [PMID 1708307, 3919143, 8125934, 8316840, 8319594, 8903320 and 20 more]; PRRT2 [PMID 1708307, 8125934, 8316840, 8903320, 9115251, 9398617 and 15 more]; RAC1 [PMID 1374684, 1381348, 1652056, 2466336, 2833705, 7543144 and 254 more]; RASGRP1 [PMID 1708307, 8125934, 8316840, 8903320, 9115251, 9398617 and 15 more]; RASGRP2 [PMID 1708307, 8125934, 8316840, 8903320, 9115251, 9398617 and 15 more]; RRAS [PMID 1708307, 8125934, 8316840, 8903320, 9115251, 9228027 and 22 more]; SGK1 [PMID 1652056, 7982920, 8052307, 9029085, 9307042, 9593664 and 25 more]; SOS1 [PMID 1374684, 1381348, 1652056, 2466336, 2833705, 7543144 and 167 more]; TRPC3 [PMID 1708307, 8125934, 8316840, 8903320, 9115251, 9398617 and 14 more]; VAV2 [PMID 1374684, 1381348, 1652056, 2466336, 2833705, 7543144 and 155 more].
PDGFRB changes the state of ABI1 [PMID 1374684, 1381348, 1652056, 2466336, 2833705, 7543144 and 163 more]; ABI2, WASF1 [PMID 1374684, 1381348, 1652056, 2466336, 2833705, 7543144 and 151 more]; ADAP1 [PMID 1652056, 7982920, 8052307, 9029085, 9307042, 9593664 and 24 more]; AKT1 [PMID 1374684, 1381348, 1652056, 2466336, 2833705, 7543144 and 188 more]; AKT2 [PMID 1374684, 1381348, 1652056, 2466336, 2833705, 7543144 and 152 more]; AKT3 [PMID 1374684, 1381348, 1652056, 2466336, 2833705, 7543144 and 147 more]; APC, ARHGEF4 [PMID 1652056, 7982920, 8052307, 9029085, 9307042, 9593664 and 24 more]; ARAP3 [PMID 1652056, 7982920, 8052307, 9029085, 9307042, 9593664 and 24 more]; ARF6 [PMID 1652056, 7982920, 8052307, 9029085, 9307042, 9593664 and 27 more]; ARFGAP1 [PMID 1708307, 8125934, 8316840, 8903320, 9115251, 9388229 and 14 more]; BRK1, CYFIP2, NCKAP1, WASF2 [PMID 1374684, 1381348, 1652056, 2466336, 2833705, 7543144 and 159 more]; BTK [PMID 1374684, 1381348, 1652056, 2466336, 2833705, 7543144 and 159 more]; CALM1, CALM2, CALM3 [PMID 1708307, 8125934, 8316840, 8903320, 9115251, 9398617 and 16 more]; CHN2 [PMID 1708307, 8125934, 8316840, 8903320, 9115251, 9398617 and 14 more]; CYTH1 [PMID 1652056, 7982920, 8052307, 9029085, 9072969, 9307042 and 25 more]; CYTH2 [PMID 1652056, 7982920, 8052307, 9029085, 9072969, 9307042 and 27 more]; CYTH3 [PMID 1652056, 7982920, 8052307, 9029085, 9072969, 9307042 and 28 more]; DOK1 [PMID 1652056, 7982920, 8052307, 9029085, 9307042, 9593664 and 26 more]; EPS8 [PMID 1652056, 7982920, 8052307, 9029085, 9307042, 9593664 and 29 more]; GAB1 [PMID 1374684, 1381348, 1652056, 2466336, 2833705, 7543144 and 147 more]; GSN [PMID 1652056, 7982920, 8052307, 8744948, 9029085, 9307042 and 24 more]; HRAS [PMID 1371879, 1377053, 1379346, 1549362, 1569084, 1652056 and 214 more]; ITK [PMID 1374684, 1381348, 1652056, 2466336, 2833705, 7543144 and 147 more]; KRAS [PMID 1371879, 1377053, 1569084, 1708307, 1721591, 1898771 and 128 more]; MTOR [PMID 1652056, 7982920, 8052307, 9029085, 9307042, 9593664 and 27 more]; NFATC2 [PMID 1708307, 8125934, 8316840, 8903320, 9115251, 9398617 and 14 more]; NRAS [PMID 1371879, 1377053, 1379346, 1569084, 1708307, 1721591 and 136 more]; PDPK1 [PMID 1374684, 1381348, 1652056, 2466336, 2833705, 7543144 and 146 more]; PIK3CA [PMID 1652056, 7637810, 7982920, 8052307, 8086421, 8090789 and 32 more]; PRKCA [PMID 1708307, 8125934, 8316840, 8319594, 8486706, 8903320 and 22 more].
PDGFRB changes the state of PRKCB, PRKCG [PMID 1708307, 8125934, 8316840, 8319594, 8903320, 9115251 and 16 more]; PRKCD [PMID 1708307, 7935392, 8125934, 8316840, 8319594, 8903320 and 20 more]; PRKCE [PMID 1708307, 7737351, 8125934, 8316840, 8319594, 8486706 and 20 more]; PRKCH [PMID 1708307, 8125934, 8316840, 8319594, 8903320, 9115251 and 14 more]; PRKCQ [PMID 1708307, 3919143, 8125934, 8316840, 8319594, 8903320 and 20 more]; PRRT2 [PMID 1708307, 8125934, 8316840, 8903320, 9115251, 9398617 and 15 more]; RAC1 [PMID 1374684, 1381348, 1652056, 2466336, 2833705, 7543144 and 254 more]; RASGRP1 [PMID 1708307, 8125934, 8316840, 8903320, 9115251, 9398617 and 15 more]; RASGRP2 [PMID 1708307, 8125934, 8316840, 8903320, 9115251, 9398617 and 15 more]; RRAS [PMID 1708307, 8125934, 8316840, 8903320, 9115251, 9228027 and 22 more]; SGK1 [PMID 1652056, 7982920, 8052307, 9029085, 9307042, 9593664 and 25 more]; SOS1 [PMID 1374684, 1381348, 1652056, 2466336, 2833705, 7543144 and 167 more]; TRPC3 [PMID 1708307, 8125934, 8316840, 8903320, 9115251, 9398617 and 14 more]; VAV2 [PMID 1374684, 1381348, 1652056, 2466336, 2833705, 7543144 and 155 more].
PDPK1 changes the state of AKT1 [PMID 7637810, 8524413, 8617294, 8978681, 9065430, 9094314 and 1405 more].
PIK3CA changes the state of ABI1 [PMID 1374684, 1381348, 1652056, 2466336, 2833705, 7543144 and 164 more]; ABI2, WASF1 [PMID 1374684, 1381348, 1652056, 2466336, 2833705, 7543144 and 152 more]; ADAP1 [PMID 1652056, 7982920, 8052307, 8744948, 9029085, 9307042 and 26 more]; AKT1 [PMID 1374684, 1381348, 1652056, 2466336, 2833705, 7543144 and 701 more]; AKT2 [PMID 1374684, 1381348, 1652056, 2466336, 2833705, 7543144 and 152 more]; AKT3 [PMID 1374684, 1381348, 1652056, 2466336, 2833705, 7543144 and 145 more]; APC, ARHGEF4 [PMID 1652056, 7982920, 8052307, 8744948, 9029085, 9307042 and 26 more]; ARAP3 [PMID 1652056, 7982920, 8052307, 8744948, 9029085, 9307042 and 26 more]; ARF6 [PMID 1652056, 7982920, 8052307, 8744948, 9029085, 9307042 and 40 more]; BRK1, CYFIP2, NCKAP1, WASF2 [PMID 1374684, 1381348, 1652056, 2466336, 2833705, 7543144 and 160 more]; BTK [PMID 1374684, 1381348, 1652056, 2466336, 2833705, 7543144 and 164 more]; CYTH1 [PMID 1652056, 7982920, 8052307, 8744948, 9029085, 9072969 and 27 more]; CYTH2 [PMID 1652056, 7982920, 8052307, 8744948, 9029085, 9072969 and 29 more]; CYTH3 [PMID 1652056, 7982920, 8052307, 8744948, 9029085, 9072969 and 30 more]; DOK1 [PMID 1652056, 7982920, 8052307, 8744948, 9029085, 9307042 and 27 more]; EPS8 [PMID 1652056, 7982920, 8052307, 8744948, 9029085, 9307042 and 31 more]; GAB1 [PMID 1374684, 1381348, 1652056, 2466336, 2833705, 7543144 and 148 more]; GSN [PMID 1652056, 7982920, 8052307, 8744948, 9029085, 9307042 and 25 more]; HRAS [PMID 1549362, 1652056, 2116237, 2121370, 2833817, 7637787 and 57 more]; ITK [PMID 1374684, 1381348, 1652056, 2466336, 2833705, 7543144 and 148 more]; MTOR [PMID 1652056, 7982920, 8052307, 8744948, 9029085, 9307042 and 29 more]; PDPK1 [PMID 1374684, 1381348, 1652056, 2466336, 2833705, 7543144 and 148 more]; RAC1 [PMID 1374684, 1381348, 1652056, 2466336, 2833705, 7543144 and 277 more]; SGK1 [PMID 1652056, 7982920, 8052307, 8744948, 9029085, 9307042 and 27 more]; SOS1 [PMID 1374684, 1381348, 1652056, 2466336, 2833705, 7543144 and 168 more]; VAV2 [PMID 1374684, 1381348, 1652056, 2466336, 2833705, 7543144 and 157 more].
PIK3CB changes the state of ABI1 [PMID 1374684, 1381348, 1652056, 2466336, 2833705, 7543144 and 163 more]; ABI2, WASF1 [PMID 1374684, 1381348, 1652056, 2466336, 2833705, 7543144 and 151 more]; ADAP1 [PMID 1652056, 7982920, 8052307, 9029085, 9307042, 9593664 and 24 more]; AKT1 [PMID 1374684, 1381348, 1652056, 2466336, 2833705, 7543144 and 185 more]; AKT2 [PMID 1374684, 1381348, 1652056, 2466336, 2833705, 7543144 and 149 more]; AKT3 [PMID 1374684, 1381348, 1652056, 2466336, 2833705, 7543144 and 144 more]; APC, ARHGEF4 [PMID 1652056, 7982920, 8052307, 9029085, 9307042, 9593664 and 24 more]; ARAP3 [PMID 1652056, 7982920, 8052307, 9029085, 9307042, 9593664 and 24 more]; ARF6 [PMID 1652056, 7982920, 8052307, 9029085, 9307042, 9593664 and 27 more]; BRK1, CYFIP2, NCKAP1, WASF2 [PMID 1374684, 1381348, 1652056, 2466336, 2833705, 7543144 and 159 more]; BTK [PMID 1374684, 1381348, 1652056, 2466336, 2833705, 7543144 and 159 more]; CYTH1 [PMID 1652056, 7982920, 8052307, 9029085, 9072969, 9307042 and 25 more]; CYTH2 [PMID 1652056, 7982920, 8052307, 9029085, 9072969, 9307042 and 27 more]; CYTH3 [PMID 1652056, 7982920, 8052307, 9029085, 9072969, 9307042 and 28 more]; DOK1 [PMID 1652056, 7982920, 8052307, 9029085, 9307042, 9593664 and 25 more]; EPS8 [PMID 1652056, 7982920, 8052307, 9029085, 9307042, 9593664 and 29 more]; GAB1 [PMID 1374684, 1381348, 1652056, 2466336, 2833705, 7543144 and 147 more]; GSN [PMID 1652056, 7982920, 8052307, 8744948, 9029085, 9307042 and 24 more]; HRAS [PMID 1549362, 1652056, 2116237, 2121370, 2833817, 7637787 and 55 more]; ITK [PMID 1374684, 1381348, 1652056, 2466336, 2833705, 7543144 and 147 more]; MTOR [PMID 1652056, 7982920, 8052307, 9029085, 9307042, 9593664 and 27 more]; PDPK1 [PMID 1374684, 1381348, 1652056, 2466336, 2833705, 7543144 and 147 more]; PIK3CA [PMID 1652056, 7982920, 8052307, 9029085, 9307042, 9593664 and 23 more]; RAC1 [PMID 1374684, 1381348, 1652056, 2466336, 2833705, 7543144 and 194 more]; SGK1 [PMID 1652056, 7982920, 8052307, 9029085, 9307042, 9593664 and 25 more]; SOS1 [PMID 1374684, 1381348, 1652056, 2466336, 2833705, 7543144 and 167 more]; VAV2 [PMID 1374684, 1381348, 1652056, 2466336, 2833705, 7543144 and 155 more].


Pathway: Nephrin/Neph1 signaling in the kidney podocyte